Pathway figure: Current view on the complex interplay of pathogenic factors in cholesterol gallstone formation
Paper: Current Views on Genetics and Epigenetics of Cholesterol Gallstone Disease. Agostino Di Ciaula, et al. Cholesterol. 2013;2013:298421. PMC3649201, F1
Text mining of the figure suggests these Homo sapiens genes: ABCG8, ABCG5, ATIC

Caption: Current view on the complex interplay of pathogenic factors in cholesterol gallstone formation. The combination of multiple disturbances affecting cholesterol homeostasis in bile is essential for cholesterol gallstone formation. LITH genes and genetic defects play a crucial role in the formation of cholesterol gallstones. A large number of LITH genes have been identified in mouse models of cholesterol gallstones, and based on mouse studies, several human LITH genes have been identified, and their contributions to the formation of cholesterol gallstones are now being investigated. Hepatic hypersecretion of biliary cholesterol leads to unphysiological supersaturation of gallbladder bile with cholesterol. At the enterocyte (small intestine) level, absorption of cholesterol is enhanced via the Niemann-Pick C1-like 1 (NPC1L1) pathway. In bile, as a consequence, accelerated phase transitions of cholesterol occur, which are facilitated by prolonged gallbladder stasis due to impaired gallbladder motility and immune-mediated gallbladder inflammation, as well as hypersecretion of mucins and accumulation of mucin gel in the gallbladder lumen [, ]. In bile, growth of solid plate-like cholesterol monohydrate crystals to form gallstones is a consequence of persistent hepatic hypersecretion of biliary cholesterol together with enhanced gallbladder mucin secretion and incomplete evacuation by the gallbladder due to its impaired motility function [, ]. The two inlets on the left depict the major pathways of cholesterol absorption and secretion at the enterocyte level and at the hepatocyte level, respectively, as mediated by specific transporter proteins. Also, relative cholesterol hypersecretion into hepatic bile may or may not be accompanied by normal, high, or low secretion rates of biliary bile acids or phospholipids. Although NPC1L1 is expressed in the liver, its mRNA expression and protein concentrations are very low compared to those in the small intestine, thereby suggesting that hepatic NPC1L1 could have a minor role in regulating biliary cholesterol secretion.
